# Ganglioside GT1b(d20:1(4E))

SwissLipids class SLM:000758594.
Synonyms: N-acetyl-alpha-neuraminosyl-(2->3)-beta-D-galactosyl-(1->3)-N-acetyl-beta-D-galactosaminyl-(1->4)-[N-acetyl-alpha-neuraminosyl-(2->8)-N-acetyl-alpha-neuraminosyl-(2->3)]-beta-D-galactosyl-(1->4)-beta-D-glucosyl-(1<->1')-ceramide(d20:1(4E))(3-)
Parent class: Ganglioside GT1b
Formula: C80H131N5O47R
SMILES: [C@@]1(O[C@H]2[C@H]([C@H](O[C@H]([C@@H]2O)O[C@@H]3[C@H](O[C@@H](OC[C@@H]([C@@H](/C=C/CCCCCCCCCCCCCCC)O)NC(=O)*)[C@@H]([C@H]3O)O)CO)CO)O[C@H]4[C@@H]([C@H]([C@@H](O)[C@H](O4)CO)O[C@@H]5O[C@@H]([C@@H]([C@@H]([C@H]5O)O[C@]6(O[C@]([C@@H]([C@H](C6)O)NC(C)=O)([C@@H]([C@@H](CO)O)O)[H])C([O-])=O)O)CO)NC(C)=O)(O[C@]([C@H](NC(=O)C)[C@H](C1)O)([C@@H]([C@H](O[C@]7(O[C@]([C@@H]([C@H](C7)O)NC(C)=O)([C@@H]([C@@H](CO)O)O)[H])C([O-])=O)CO)O)[H])C([O-])=O
ChEBI: CHEBI:141742
Lipid structures in the class: 85